Pathway: L-proline biosynthesis
Organism: Mycobacterium sp. (strain MCS)

Class: Amino-acid biosynthesis

Sub-pathway: L-glutamate 5-semialdehyde from L-glutamate
Step 2 of 2: Gamma-glutamyl phosphate reductase, gene proA (Mmcs_3538), UniProt Q1B639, EC 1.2.1.41
  L-glutamate 5-semialdehyde + phosphate + NADP(+) = L-glutamyl 5-phosphate + NADPH + H(+) [RHEA:19541]
  Location: Cytoplasm
  Function: Catalyzes the NADPH-dependent reduction of L-glutamate 5-phosphate into L-glutamate 5-semialdehyde and phosphate. The product spontaneously undergoes cyclization to form 1-pyrroline-5-carboxylate.
  Evidence for the pathway: by sequence model
